microRNA: hsa-miR-378a-5p
Species: Homo sapiens
Database: DIANA-TarBase

Experimentally supported targets (116):
- USP9X (ubiquitin specific peptidase 9 X-linked)
- ZBTB9 (zinc finger and BTB domain containing 9)
- ZNF805 (zinc finger protein 805)
- CLIP1 (CAP-Gly domain containing linker protein 1)
- PLSCR1 (phospholipid scramblase 1)
- CYP3A5 (cytochrome P450 family 3 subfamily A member 5)
- KAT6B (lysine acetyltransferase 6B)
- SLC25A37 (solute carrier family 25 member 37)
- CEP170 (centrosomal protein 170)
- RBAK-RBAKDN (RBAK-RBAKDN readthrough)
- ZNF652 (zinc finger protein 652)
- CCL4 (C-C motif chemokine ligand 4)
- TMTC4 (transmembrane O-mannosyltransferase targeting cadherins 4)
- ZNF485 (zinc finger protein 485)
- USP46 (ubiquitin specific peptidase 46)
- GCNT1 (glucosaminyl (N-acetyl) transferase 1)
- PPP1R15B (protein phosphatase 1 regulatory subunit 15B)
- COL1A1 (collagen type I alpha 1 chain)
- RBM27 (RNA binding motif protein 27)
- XPO6 (exportin 6)
- ACIN1 (apoptotic chromatin condensation inducer 1)
- PELI1 (pellino E3 ubiquitin protein ligase 1)
- RIOK1 (RIO kinase 1)
- SIAH2 (siah E3 ubiquitin protein ligase 2)
- TMPPE (transmembrane protein with metallophosphoesterase domain)
- DRC4 (dynein regulatory complex subunit 4)
- KCNH1 (potassium voltage-gated channel subfamily H member 1)
- CAMKK2 (calcium/calmodulin dependent protein kinase kinase 2)
- PINK1 (PTEN induced kinase 1)
- CAPRIN1 (cell cycle associated protein 1)
- HEMK1 (HemK methyltransferase 1, mitochondrial release factors N(5)-glutamine)
- DST (dystonin)
- PPARA (peroxisome proliferator activated receptor alpha)
- KRT8 (keratin 8)
- LSG1 (large 60S subunit nuclear export GTPase 1)
- KANK1 (KN motif and ankyrin repeat domains 1)
- LDLR (low density lipoprotein receptor)
- SAMD8 (sterile alpha motif domain containing 8)
- MT-CO1 (mitochondrially encoded cytochrome c oxidase I)
- DYM (dymeclin)
- USP24 (ubiquitin specific peptidase 24)
- CHGB (chromogranin B)
- RPL27A (ribosomal protein L27a)
- INPP5F (inositol polyphosphate-5-phosphatase F)
- ZSCAN21 (zinc finger and SCAN domain containing 21)
- ABCF2 (ATP binding cassette subfamily F member 2)
- KLF9 (KLF transcription factor 9)
- CCDC50 (coiled-coil domain containing 50)
- VAV3 (vav guanine nucleotide exchange factor 3)
- PODXL2 (podocalyxin like 2)
- ACTR2 (actin related protein 2)
- PRRC2C (proline rich coiled-coil 2C)
- KCNJ3 (potassium inwardly rectifying channel subfamily J member 3)
- ITGAE (integrin subunit alpha E)
- TGOLN2 (trans-golgi network protein 2)
- TERF2 (telomeric repeat binding factor 2)
- SMCO4 (single-pass membrane protein with coiled-coil domains 4)
- ZNF224 (zinc finger protein 224)
- CLCN4 (Cl-/H+ antiporter 4)
- FMR1 (fragile X messenger ribonucleoprotein 1)
- AARS2 (alanyl-tRNA synthetase 2, mitochondrial)
- XPNPEP3 (X-prolyl aminopeptidase 3)
- EPDR1 (ependymin related 1)
- YIPF5 (Yip1 domain family member 5)
- PIGT (phosphatidylinositol glycan anchor biosynthesis class T)
- VWDE (von Willebrand factor D and EGF domains)
- ITGB8 (integrin subunit beta 8)
- THAP3 (THAP domain containing 3)
- CNST (consortin, connexin sorting protein)
- DMXL2 (Dmx like 2)
- SLC25A36 (solute carrier family 25 member 36)
- MYLIP (myosin regulatory light chain interacting protein)
- ALG9 (ALG9 alpha-1,2-mannosyltransferase)
- SAMD9L (sterile alpha motif domain containing 9 like)
- KIF20A (kinesin family member 20A)
- TTC17 (tetratricopeptide repeat domain 17)
- EEA1 (early endosome antigen 1)
- XPR1 (xenotropic and polytropic retrovirus receptor 1)
- ABR (ABR activator of RhoGEF and GTPase)
- RNF213 (ring finger protein 213)
- COLGALT1 (collagen beta(1-O)galactosyltransferase 1)
- UHMK1 (U2AF homology motif kinase 1)
- TRIP11 (thyroid hormone receptor interactor 11)
- CMTM6 (CKLF like MARVEL transmembrane domain containing 6)
- ZCCHC7 (zinc finger CCHC-type containing 7)
- JMJD1C (jumonji domain containing 1C)
- PRR14L (proline rich 14 like)
- BPNT2 (3'(2'), 5'-bisphosphate nucleotidase 2)
- SNX1 (sorting nexin 1)
- GP2 (glycoprotein 2)
- IPO11 (importin 11)
- ZBTB38 (zinc finger and BTB domain containing 38)
- PATJ (PATJ crumbs cell polarity complex component)
- ANXA11 (annexin A11)
- TIPARP (TCDD inducible poly(ADP-ribose) polymerase)
- COPS6 (COP9 signalosome subunit 6)
- IGSF3 (immunoglobulin superfamily member 3)
- BLOC1S6 (biogenesis of lysosomal organelles complex 1 subunit 6)
- SIAE (sialic acid acetylesterase)
- PAQR8 (progestin and adipoQ receptor family member 8)
- DNAJC16 (DnaJ heat shock protein family (Hsp40) member C16)
- SLK (STE20 like kinase)
- IAPP (islet amyloid polypeptide)
- AUTS2 (activator of transcription and developmental regulator AUTS2)
- MSH2 (mutS homolog 2)
- LMNB2 (lamin B2)
- TYW3 (tRNA-yW synthesizing protein 3 homolog)
- NEU3 (neuraminidase 3)
- C21orf58 (chromosome 21 open reading frame 58)
- C1orf56 (chromosome 1 open reading frame 56)
- CCND2 (cyclin D2)
- TP53BP1 (tumor protein p53 binding protein 1)
- TAX1BP1 (Tax1 binding protein 1)
- CTDP1 (CTD phosphatase 1)
- ASXL2 (ASXL transcriptional regulator 2)
- TNFRSF1B (TNF receptor superfamily member 1B)
